geranylgeranyl diphosphate biosynthesis
Source: HumanCyc, through Pathway Commons. Organism: Homo sapiens.
Pathway Commons derived these pairs by rule from the database's reactions. Any PMIDs belong to those reactions, and may not test the pair.

Relations between its molecules:
- isopentenyl diphosphate(3-) is consumed under control of GGPS1 [PMID 9741684, 10026212, 16684881, 16698791, 17477828, 17477829 and 1 more].
- 2-trans,6-trans-farnesyl diphosphate(3-) is consumed under control of GGPS1 [PMID 16698791, 17477828, 17477829].
- Each of isopentenyl diphosphate(3-), 2-trans,6-trans-farnesyl diphosphate(3-) is used to produce 2-trans,6-trans,10-trans-geranylgeranyl diphosphate(3-) [PMID 17477828, 17477829].
- GGPS1 controls production of 2-trans,6-trans,10-trans-geranylgeranyl diphosphate(3-) [PMID 16698791, 17477828, 17477829].
- isopentenyl diphosphate(3-) reacts with 2-trans,6-trans-farnesyl diphosphate(3-) [PMID 7374371, 12591616, 14652022, 16262699, 17477828, 17477829 and 4 more].

Genes (1): GGPS1
Small molecules (3): 2-trans,6-trans,10-trans-geranylgeranyl diphosphate(3-); 2-trans,6-trans-farnesyl diphosphate(3-); isopentenyl diphosphate(3-)